Target: SGCG
Organism: Homo sapiens
Identifier: Q13326
Protein name: Gamma-sarcoglycan

Regulation collected from pathway and interaction resources:
- CNTN1 (Contactin-1) acts on SGCG [Cellinker; PMID 32589946]
- PTGFRN (Prostaglandin F2 receptor negative regulator) acts on SGCG [Cellinker; PMID 32589946]
- AR (Androgen receptor) regulates transcription of SGCG [HTRIdb; PMID 20610535]
- IKZF1 (DNA-binding protein Ikaros) induces transcription of SGCG [NTNU.Curated; PMID 12937159]
- Binding partners, no direction known: FLNC [HINT, HPRD, Lit-BM-17, MPPI, SPIKE; PMID 10629222, 14506720]; SGCD [HPRD, MPPI; PMID 9864373]

Intercellular roles and location: adhesion, cell adhesion, intracellular, matrix adhesion, plasma membrane, transmembrane, transmembrane predicted